# tRNA containing 5-(aminomethyl)-2-thiouridine
KEGG compound C11478
Also called: tRNA containing nm5s2U

Properties
Formula: C10H16N3O8PS(C5H8O6PR)n(C5H8O6PR)n

Reactions
S-Adenosyl-L-methionine + tRNA containing 5-(aminomethyl)-2-thiouridine <=> S-Adenosyl-L-homocysteine + tRNA containing 5-[(methylamino)methyl]-2-thiouridylate (R00601, EC 2.1.1.61)
tRNA containing 5-carboxymethylaminomethyl-2-thiouridine + Oxygen + H2O <=> tRNA containing 5-(aminomethyl)-2-thiouridine + Glyoxylate + Hydrogen peroxide (R08702, EC 1.5.3.-)

Comment
Generic compound in reaction hierarchy
wobble position in the anticodon (position 34) in tRNA

Cross-references
PubChem: 13648
ChEBI: 10656
